Protein C-linked glycosylation enabled by dpy19l1l Drer
Organism: Danio rerio
Type: Gene Ontology causal activity model
Gene products: dpy19l1l

Activities:
1. activity of dpy19l1l [mutant phenotype: PMID 40344050]
   is causally upstream of or within floor plate development [mutant phenotype: PMID 40344050]
2. activity of dpy19l1l [mutant phenotype: PMID 40344050]
   is causally upstream of or within protein C-linked glycosylation [mutant phenotype: PMID 40344050]